Organism: Homo sapiens

Regulation collected from pathway and interaction resources:
- Transcription factors without a cited paper, each regulates transcription of [this gene product]: AR [DoRothEA-reviews, DoRothEA confidence A]
- Binding partners, no direction known: ALPP [HINT, HPRD; PMID 12372831, 33961781]

Intercellular roles and location: cell surface, extracellular, peripheral, plasma membrane, receptor, transmembrane

Target: ALPG
Identifier: P10696
Protein name: Alkaline phosphatase, germ cell type